Peptidoglycan recycling in Brucella suis (strain ATCC 23445 / NCTC 10510)

Class: Cell wall biogenesis

Member: Anhydro-N-acetylmuramic acid kinase, gene anmK (BSUIS_A0967), UniProt B0CLQ0, EC 2.7.1.170
  1,6-anhydro-N-acetyl-beta-muramate + ATP + H2O = N-acetyl-D-muramate 6-phosphate + ADP + H(+) [RHEA:24952]
  Evidence for the pathway: by sequence model
